cardanol
Mus musculus, Comparative Toxicogenomics Database, MeSH C038590

Effects on cell and tissue processes:
- cardanol inhibits the reaction [Cyclophosphamide results in increased positive regulation of apoptotic DNA fragmentation], in Liver (PMID 27303909)
- cardanol inhibits the reaction [Cyclophosphamide results in increased positive regulation of apoptotic DNA fragmentation], in Kidney (PMID 27303909)
- cardanol inhibits the reaction [Cyclophosphamide results in increased positive regulation of apoptotic DNA fragmentation], in Spleen (PMID 27303909)
